Curated chemical-gene interactions, Comparative Toxicogenomics Database (part 15 of 20)
Organism: Homo sapiens

- the compound promotes the reaction [RORA protein binds to RAET1L gene] (PMID 28238834)
- the compound promotes the reaction [RORA protein binds to RAG1 gene] (PMID 28238834)
- the compound promotes the reaction [RORA protein binds to RAI1 gene] (PMID 28238834)
- the compound promotes the reaction [RORA protein binds to RAI14 gene] (PMID 28238834)
- the compound promotes the reaction [RORA protein binds to RAI2 gene] (PMID 28238834)
- the compound promotes the reaction [RORA protein binds to RALA gene] (PMID 28238834)
- the compound promotes the reaction [RORA protein binds to RALBP1 gene] (PMID 28238834)
- the compound promotes the reaction [RORA protein binds to RALY gene] (PMID 28238834)
- the compound promotes the reaction [RORA protein binds to RAMP1 gene] (PMID 28238834)
- the compound promotes the reaction [RORA protein binds to RANBP10 gene] (PMID 28238834)
- the compound promotes the reaction [RORA protein binds to RANBP17 gene] (PMID 28238834)
- the compound promotes the reaction [RORA protein binds to RANBP3 gene] (PMID 28238834)
- the compound promotes the reaction [RORA protein binds to RANBP9 gene] (PMID 28238834)
- the compound promotes the reaction [RORA protein binds to RANGRF gene] (PMID 28238834)
- the compound promotes the reaction [RORA protein binds to RAP1A gene] (PMID 28238834)
- the compound promotes the reaction [RORA protein binds to RAP1GDS1 gene] (PMID 28238834)
- the compound promotes the reaction [RORA protein binds to RAP2A gene] (PMID 28238834)
- the compound promotes the reaction [RORA protein binds to RAP2C gene] (PMID 28238834)
- the compound promotes the reaction [RORA protein binds to RAPGEF3 gene] (PMID 28238834)
- the compound promotes the reaction [RORA protein binds to RAPGEF4 gene] (PMID 28238834)
- the compound promotes the reaction [RORA protein binds to RAPGEF5 gene] (PMID 28238834)
- the compound promotes the reaction [RORA protein binds to RAPGEFL1 gene] (PMID 28238834)
- the compound promotes the reaction [RORA protein binds to RARA gene] (PMID 28238834)
- the compound promotes the reaction [RORA protein binds to RARB gene] (PMID 28238834)
- the compound promotes the reaction [RORA protein binds to RARRES2 gene] (PMID 28238834)
- the compound promotes the reaction [RORA protein binds to RARRES3 gene] (PMID 28238834)
- the compound promotes the reaction [RORA protein binds to RASA2 gene] (PMID 28238834)
- the compound promotes the reaction [RORA protein binds to RASD2 gene] (PMID 28238834)
- the compound promotes the reaction [RORA protein binds to RASGEF1B gene] (PMID 28238834)
- the compound promotes the reaction [RORA protein binds to RASGEF1C gene] (PMID 28238834)
- the compound promotes the reaction [RORA protein binds to RASGRF1 gene] (PMID 28238834)
- the compound promotes the reaction [RORA protein binds to RASGRF2 gene] (PMID 28238834)
- the compound promotes the reaction [RORA protein binds to RASGRP3 gene] (PMID 28238834)
- the compound promotes the reaction [RORA protein binds to RASGRP4 gene] (PMID 28238834)
- the compound promotes the reaction [RORA protein binds to RASIP1 gene] (PMID 28238834)
- the compound promotes the reaction [RORA protein binds to RASL11A gene] (PMID 28238834)
- the compound promotes the reaction [RORA protein binds to RASL12 gene] (PMID 28238834)
- the compound promotes the reaction [RORA protein binds to RASSF1 gene] (PMID 28238834)
- the compound promotes the reaction [RORA protein binds to RASSF2 gene] (PMID 28238834)
- the compound promotes the reaction [RORA protein binds to RASSF3 gene] (PMID 28238834)
- the compound promotes the reaction [RORA protein binds to RASSF4 gene] (PMID 28238834)
- the compound promotes the reaction [RORA protein binds to RASSF5 gene] (PMID 28238834)
- the compound promotes the reaction [RORA protein binds to RASSF6 gene] (PMID 28238834)
- the compound promotes the reaction [RORA protein binds to RB1 gene] (PMID 28238834)
- the compound promotes the reaction [RORA protein binds to RBBP5 gene] (PMID 28238834)
- the compound promotes the reaction [RORA protein binds to RBBP6 gene] (PMID 28238834)
- the compound promotes the reaction [RORA protein binds to RBFOX1 gene] (PMID 28238834)
- the compound promotes the reaction [RORA protein binds to RBFOX2 gene] (PMID 28238834)
- the compound promotes the reaction [RORA protein binds to RBKS gene] (PMID 28238834)
- the compound promotes the reaction [RORA protein binds to RBL1 gene] (PMID 28238834)
- the compound promotes the reaction [RORA protein binds to RBL2 gene] (PMID 28238834)
- the compound promotes the reaction [RORA protein binds to RBM10 gene] (PMID 28238834)
- the compound promotes the reaction [RORA protein binds to RBM12B gene] (PMID 28238834)
- the compound promotes the reaction [RORA protein binds to RBM14 gene] (PMID 28238834)
- the compound promotes the reaction [RORA protein binds to RBM15B gene] (PMID 28238834)
- the compound promotes the reaction [RORA protein binds to RBM18 gene] (PMID 28238834)
- the compound promotes the reaction [RORA protein binds to RBM20 gene] (PMID 28238834)
- the compound promotes the reaction [RORA protein binds to RBM23 gene] (PMID 28238834)
- the compound promotes the reaction [RORA protein binds to RBM28 gene] (PMID 28238834)
- the compound promotes the reaction [RORA protein binds to RBM33 gene] (PMID 28238834)
- the compound promotes the reaction [RORA protein binds to RBM34 gene] (PMID 28238834)
- the compound promotes the reaction [RORA protein binds to RBM4 gene] (PMID 28238834)
- the compound promotes the reaction [RORA protein binds to RBM4B gene] (PMID 28238834)
- the compound promotes the reaction [RORA protein binds to RBM7 gene] (PMID 28238834)
- the compound promotes the reaction [RORA protein binds to RBM8A gene] (PMID 28238834)
- the compound promotes the reaction [RORA protein binds to RBMS1 gene] (PMID 28238834)
- the compound promotes the reaction [RORA protein binds to RBMS3 gene] (PMID 28238834)
- the compound promotes the reaction [RORA protein binds to RBMX2 gene] (PMID 28238834)
- the compound promotes the reaction [RORA protein binds to RBP5 gene] (PMID 28238834)
- the compound promotes the reaction [RORA protein binds to RBPJ gene] (PMID 28238834)
- the compound promotes the reaction [RORA protein binds to RBPJL gene] (PMID 28238834)
- the compound promotes the reaction [RORA protein binds to RCAN1 gene] (PMID 28238834)
- the compound promotes the reaction [RORA protein binds to RCAN2 gene] (PMID 28238834)
- the compound promotes the reaction [RORA protein binds to RCAN3 gene] (PMID 28238834)
- the compound promotes the reaction [RORA protein binds to RCBTB2 gene] (PMID 28238834)
- the compound promotes the reaction [RORA protein binds to RCC1 gene] (PMID 28238834)
- the compound promotes the reaction [RORA protein binds to RCE1 gene] (PMID 28238834)
- the compound promotes the reaction [RORA protein binds to RCHY1 gene] (PMID 28238834)
- the compound promotes the reaction [RORA protein binds to RCN1 gene] (PMID 28238834)
- the compound promotes the reaction [RORA protein binds to RCN2 gene] (PMID 28238834)
- the compound promotes the reaction [RORA protein binds to RDH11 gene] (PMID 28238834)
- the compound promotes the reaction [RORA protein binds to RDH12 gene] (PMID 28238834)
- the compound promotes the reaction [RORA protein binds to RDH14 gene] (PMID 28238834)
- the compound promotes the reaction [RORA protein binds to REC8 gene] (PMID 28238834)
- the compound promotes the reaction [RORA protein binds to RECQL4 gene] (PMID 28238834)
- the compound promotes the reaction [RORA protein binds to REEP2 gene] (PMID 28238834)
- the compound promotes the reaction [RORA protein binds to REEP5 gene] (PMID 28238834)
- the compound promotes the reaction [RORA protein binds to REG1B gene] (PMID 28238834)
- the compound promotes the reaction [RORA protein binds to REG3A gene] (PMID 28238834)
- the compound promotes the reaction [RORA protein binds to REG4 gene] (PMID 28238834)
- the compound promotes the reaction [RORA protein binds to RELA gene] (PMID 28238834)
- the compound promotes the reaction [RORA protein binds to RELN gene] (PMID 28238834)
- the compound promotes the reaction [RORA protein binds to REM1 gene] (PMID 28238834)
- the compound promotes the reaction [RORA protein binds to REN gene] (PMID 28238834)
- the compound promotes the reaction [RORA protein binds to RER1 gene] (PMID 28238834)
- the compound promotes the reaction [RORA protein binds to RERG gene] (PMID 28238834)
- the compound promotes the reaction [RORA protein binds to REST gene] (PMID 28238834)
- the compound promotes the reaction [RORA protein binds to RETNLB gene] (PMID 28238834)
- the compound promotes the reaction [RORA protein binds to RFC2 gene] (PMID 28238834)
- the compound promotes the reaction [RORA protein binds to RFC4 gene] (PMID 28238834)
- the compound promotes the reaction [RORA protein binds to RFFL gene] (PMID 28238834)
- the compound promotes the reaction [RORA protein binds to RFPL2 gene] (PMID 28238834)
- the compound promotes the reaction [RORA protein binds to RFTN1 gene] (PMID 28238834)
- the compound promotes the reaction [RORA protein binds to RFWD2 gene] (PMID 28238834)
- the compound promotes the reaction [RORA protein binds to RFWD3 gene] (PMID 28238834)
- the compound promotes the reaction [RORA protein binds to RFX4 gene] (PMID 28238834)
- the compound promotes the reaction [RORA protein binds to RFX7 gene] (PMID 28238834)
- the compound promotes the reaction [RORA protein binds to RFXAP gene] (PMID 28238834)
- the compound promotes the reaction [RORA protein binds to RGCC gene] (PMID 28238834)
- the compound promotes the reaction [RORA protein binds to RGL1 gene] (PMID 28238834)
- the compound promotes the reaction [RORA protein binds to RGL3 gene] (PMID 28238834)
- the compound promotes the reaction [RORA protein binds to RGL4 gene] (PMID 28238834)
- the compound promotes the reaction [RORA protein binds to RGMA gene] (PMID 28238834)
- the compound promotes the reaction [RORA protein binds to RGMB gene] (PMID 28238834)
- the compound promotes the reaction [RORA protein binds to RGPD5 gene] (PMID 28238834)
- the compound promotes the reaction [RORA protein binds to RGR gene] (PMID 28238834)
- the compound promotes the reaction [RORA protein binds to RGS1 gene] (PMID 28238834)
- the compound promotes the reaction [RORA protein binds to RGS12 gene] (PMID 28238834)
- the compound promotes the reaction [RORA protein binds to RGS13 gene] (PMID 28238834)
- the compound promotes the reaction [RORA protein binds to RGS16 gene] (PMID 28238834)
- the compound promotes the reaction [RORA protein binds to RGS2 gene] (PMID 28238834)
- the compound promotes the reaction [RORA protein binds to RGS3 gene] (PMID 28238834)
- the compound promotes the reaction [RORA protein binds to RGS4 gene] (PMID 28238834)
- the compound promotes the reaction [RORA protein binds to RGS7 gene] (PMID 28238834)
- the compound promotes the reaction [RORA protein binds to RGS7BP gene] (PMID 28238834)
- the compound promotes the reaction [RORA protein binds to RGS9 gene] (PMID 28238834)
- the compound promotes the reaction [RORA protein binds to RGS9BP gene] (PMID 28238834)
- the compound promotes the reaction [RORA protein binds to RGSL1 gene] (PMID 28238834)
- the compound promotes the reaction [RORA protein binds to RHBDD1 gene] (PMID 28238834)
- the compound promotes the reaction [RORA protein binds to RHBDD2 gene] (PMID 28238834)
- the compound promotes the reaction [RORA protein binds to RHBDL3 gene] (PMID 28238834)
- the compound promotes the reaction [RORA protein binds to RHCE gene] (PMID 28238834)
- the compound promotes the reaction [RORA protein binds to RHCG gene] (PMID 28238834)
- the compound promotes the reaction [RORA protein binds to RHD gene] (PMID 28238834)
- the compound promotes the reaction [RORA protein binds to RHOBTB3 gene] (PMID 28238834)
- the compound promotes the reaction [RORA protein binds to RHOH gene] (PMID 28238834)
- the compound promotes the reaction [RORA protein binds to RHOJ gene] (PMID 28238834)
- the compound promotes the reaction [RORA protein binds to RHOV gene] (PMID 28238834)
- the compound promotes the reaction [RORA protein binds to RHOXF1 gene] (PMID 28238834)
- the compound promotes the reaction [RORA protein binds to RIBC1 gene] (PMID 28238834)
- the compound promotes the reaction [RORA protein binds to RIC3 gene] (PMID 28238834)
- the compound promotes the reaction [RORA protein binds to RIC8B gene] (PMID 28238834)
- the compound promotes the reaction [RORA protein binds to RIMBP2 gene] (PMID 28238834)
- the compound promotes the reaction [RORA protein binds to RIMKLA gene] (PMID 28238834)
- the compound promotes the reaction [RORA protein binds to RIMKLB gene] (PMID 28238834)
- the compound promotes the reaction [RORA protein binds to RIMS1 gene] (PMID 28238834)
- the compound promotes the reaction [RORA protein binds to RIMS3 gene] (PMID 28238834)
- the compound promotes the reaction [RORA protein binds to RIMS4 gene] (PMID 28238834)
- the compound promotes the reaction [RORA protein binds to RIN3 gene] (PMID 28238834)
- the compound promotes the reaction [RORA protein binds to RIOK1 gene] (PMID 28238834)
- the compound promotes the reaction [RORA protein binds to RIPK3 gene] (PMID 28238834)
- the compound promotes the reaction [RORA protein binds to RIPPLY3 gene] (PMID 28238834)
- the compound promotes the reaction [RORA protein binds to RIT2 gene] (PMID 28238834)
- the compound promotes the reaction [RORA protein binds to RMDN2 gene] (PMID 28238834)
- the compound promotes the reaction [RORA protein binds to RMDN3 gene] (PMID 28238834)
- the compound promotes the reaction [RORA protein binds to RMND5B gene] (PMID 28238834)
- the compound promotes the reaction [RORA protein binds to RNASE1 gene] (PMID 28238834)
- the compound promotes the reaction [RORA protein binds to RNASE10 gene] (PMID 28238834)
- the compound promotes the reaction [RORA protein binds to RNASE11 gene] (PMID 28238834)
- the compound promotes the reaction [RORA protein binds to RNASE2 gene] (PMID 28238834)
- the compound promotes the reaction [RORA protein binds to RNASE4 gene] (PMID 28238834)
- the compound promotes the reaction [RORA protein binds to RNASE6 gene] (PMID 28238834)
- the compound promotes the reaction [RORA protein binds to RNASE7 gene] (PMID 28238834)
- the compound promotes the reaction [RORA protein binds to RNASE9 gene] (PMID 28238834)
- the compound promotes the reaction [RORA protein binds to RNASEH2A gene] (PMID 28238834)
- the compound promotes the reaction [RORA protein binds to RNASEL gene] (PMID 28238834)
- the compound promotes the reaction [RORA protein binds to RND3 gene] (PMID 28238834)
- the compound promotes the reaction [RORA protein binds to RNF10 gene] (PMID 28238834)
- the compound promotes the reaction [RORA protein binds to RNF103 gene] (PMID 28238834)
- the compound promotes the reaction [RORA protein binds to RNF111 gene] (PMID 28238834)
- the compound promotes the reaction [RORA protein binds to RNF113B gene] (PMID 28238834)
- the compound promotes the reaction [RORA protein binds to RNF123 gene] (PMID 28238834)
- the compound promotes the reaction [RORA protein binds to RNF125 gene] (PMID 28238834)
- the compound promotes the reaction [RORA protein binds to RNF133 gene] (PMID 28238834)
- the compound promotes the reaction [RORA protein binds to RNF139 gene] (PMID 28238834)
- the compound promotes the reaction [RORA protein binds to RNF14 gene] (PMID 28238834)
- the compound promotes the reaction [RORA protein binds to RNF150 gene] (PMID 28238834)
- the compound promotes the reaction [RORA protein binds to RNF168 gene] (PMID 28238834)
- the compound promotes the reaction [RORA protein binds to RNF17 gene] (PMID 28238834)
- the compound promotes the reaction [RORA protein binds to RNF175 gene] (PMID 28238834)
- the compound promotes the reaction [RORA protein binds to RNF180 gene] (PMID 28238834)
- the compound promotes the reaction [RORA protein binds to RNF183 gene] (PMID 28238834)
- the compound promotes the reaction [RORA protein binds to RNF185 gene] (PMID 28238834)
- the compound promotes the reaction [RORA protein binds to RNF186 gene] (PMID 28238834)
- the compound promotes the reaction [RORA protein binds to RNF19A gene] (PMID 28238834)
- the compound promotes the reaction [RORA protein binds to RNF19B gene] (PMID 28238834)
- the compound promotes the reaction [RORA protein binds to RNF2 gene] (PMID 28238834)
- the compound promotes the reaction [RORA protein binds to RNF216 gene] (PMID 28238834)
- the compound promotes the reaction [RORA protein binds to RNF24 gene] (PMID 28238834)
- the compound promotes the reaction [RORA protein binds to RNF25 gene] (PMID 28238834)
- the compound promotes the reaction [RORA protein binds to RNF26 gene] (PMID 28238834)
- the compound promotes the reaction [RORA protein binds to RNF31 gene] (PMID 28238834)
- the compound promotes the reaction [RORA protein binds to RNF32 gene] (PMID 28238834)
- the compound promotes the reaction [RORA protein binds to RNF39 gene] (PMID 28238834)
- the compound promotes the reaction [RORA protein binds to RNF40 gene] (PMID 28238834)
- the compound promotes the reaction [RORA protein binds to RNF43 gene] (PMID 28238834)
- the compound promotes the reaction [RORA protein binds to RNF5 gene] (PMID 28238834)
- the compound promotes the reaction [RORA protein binds to RNF7 gene] (PMID 28238834)
- the compound promotes the reaction [RORA protein binds to RNMT gene] (PMID 28238834)
- the compound promotes the reaction [RORA protein binds to RNPC3 gene] (PMID 28238834)
- the compound promotes the reaction [RORA protein binds to RNPEPL1 gene] (PMID 28238834)
- the compound promotes the reaction [RORA protein binds to ROBO2 gene] (PMID 28238834)
- the compound promotes the reaction [RORA protein binds to ROBO3 gene] (PMID 28238834)
- the compound promotes the reaction [RORA protein binds to ROCK1 gene] (PMID 28238834)
- the compound promotes the reaction [RORA protein binds to ROM1 gene] (PMID 28238834)
- the compound promotes the reaction [RORA protein binds to ROPN1L gene] (PMID 28238834)
- the compound promotes the reaction [RORA protein binds to ROR1 gene] (PMID 28238834)
- the compound promotes the reaction [RORA protein binds to ROR2 gene] (PMID 28238834)
- the compound binds to and results in increased activity of RORA protein (PMID 28238834)
- the compound promotes the reaction [RORA protein binds to RORA gene] (PMID 28238834, 28238834)
- the compound promotes the reaction [RORA protein binds to RP1 gene] (PMID 28238834)
- the compound promotes the reaction [RORA protein binds to RP1L1 gene] (PMID 28238834)
- the compound promotes the reaction [RORA protein binds to RP2 gene] (PMID 28238834)
- the compound promotes the reaction [RORA protein binds to RPA3 gene] (PMID 28238834)
- the compound promotes the reaction [RORA protein binds to RPAP1 gene] (PMID 28238834)
- the compound promotes the reaction [RORA protein binds to RPF2 gene] (PMID 28238834)
- the compound promotes the reaction [RORA protein binds to RPIA gene] (PMID 28238834)
- the compound promotes the reaction [RORA protein binds to RPL10A gene] (PMID 28238834)
- the compound promotes the reaction [RORA protein binds to RPL10 gene] (PMID 28238834)
- the compound promotes the reaction [RORA protein binds to RPL11 gene] (PMID 28238834)
- the compound promotes the reaction [RORA protein binds to RPL12 gene] (PMID 28238834)
- the compound promotes the reaction [RORA protein binds to RPL19 gene] (PMID 28238834)
- the compound promotes the reaction [RORA protein binds to RPL27A gene] (PMID 28238834)
- the compound promotes the reaction [RORA protein binds to RPL28 gene] (PMID 28238834)
- the compound promotes the reaction [RORA protein binds to RPL31 gene] (PMID 28238834)
- the compound promotes the reaction [RORA protein binds to RPL35A gene] (PMID 28238834)
- the compound promotes the reaction [RORA protein binds to RPL36A gene] (PMID 28238834)
- the compound promotes the reaction [RORA protein binds to RPL41 gene] (PMID 28238834)
- the compound promotes the reaction [RORA protein binds to RPL4 gene] (PMID 28238834)
- the compound promotes the reaction [RORA protein binds to RPL7A gene] (PMID 28238834)
- the compound promotes the reaction [RORA protein binds to RPL9 gene] (PMID 28238834)
- the compound promotes the reaction [RORA protein binds to RPP21 gene] (PMID 28238834)
- the compound promotes the reaction [RORA protein binds to RPS14 gene] (PMID 28238834)
- the compound promotes the reaction [RORA protein binds to RPS20 gene] (PMID 28238834)
- the compound promotes the reaction [RORA protein binds to RPS25 gene] (PMID 28238834)
- the compound promotes the reaction [RORA protein binds to RPS27A gene] (PMID 28238834)
- the compound promotes the reaction [RORA protein binds to RPS3A gene] (PMID 28238834)
- the compound promotes the reaction [RORA protein binds to RPS4X gene] (PMID 28238834)
- the compound promotes the reaction [RORA protein binds to RPS6KA2 gene] (PMID 28238834)
- the compound promotes the reaction [RORA protein binds to RPS6KL1 gene] (PMID 28238834)
- the compound promotes the reaction [RORA protein binds to RPS9 gene] (PMID 28238834)
- the compound promotes the reaction [RORA protein binds to RPTN gene] (PMID 28238834)
- the compound promotes the reaction [RORA protein binds to RRAGB gene] (PMID 28238834)
- the compound promotes the reaction [RORA protein binds to RRAGC gene] (PMID 28238834)
- the compound promotes the reaction [RORA protein binds to RRAGD gene] (PMID 28238834)
- the compound promotes the reaction [RORA protein binds to RRBP1 gene] (PMID 28238834)
- the compound promotes the reaction [RORA protein binds to RRP15 gene] (PMID 28238834)
- the compound promotes the reaction [RORA protein binds to RRP1 gene] (PMID 28238834)
- the compound promotes the reaction [RORA protein binds to RRP7A gene] (PMID 28238834)
- the compound promotes the reaction [RORA protein binds to RRP9 gene] (PMID 28238834)
- the compound promotes the reaction [RORA protein binds to RS1 gene] (PMID 28238834)
- the compound promotes the reaction [RORA protein binds to RSBN1 gene] (PMID 28238834)
- the compound promotes the reaction [RORA protein binds to RSC1A1 gene] (PMID 28238834)
- the compound promotes the reaction [RORA protein binds to RSPH1 gene] (PMID 28238834)
- the compound promotes the reaction [RORA protein binds to RSPH3 gene] (PMID 28238834)
- the compound promotes the reaction [RORA protein binds to RSPH4A gene] (PMID 28238834)
- the compound promotes the reaction [RORA protein binds to RSPO1 gene] (PMID 28238834)
- the compound promotes the reaction [RORA protein binds to RSU1 gene] (PMID 28238834)
- the compound promotes the reaction [RORA protein binds to RTBDN gene] (PMID 28238834)
- the compound promotes the reaction [RORA protein binds to RTCB gene] (PMID 28238834)
- the compound promotes the reaction [RORA protein binds to RTEL1 gene] (PMID 28238834)
- the compound promotes the reaction [RORA protein binds to RTF1 gene] (PMID 28238834)
- the compound promotes the reaction [RORA protein binds to RTKN2 gene] (PMID 28238834)
- the compound promotes the reaction [RORA protein binds to RTL4 gene] (PMID 28238834)
- the compound promotes the reaction [RORA protein binds to RTL5 gene] (PMID 28238834)
- the compound promotes the reaction [RORA protein binds to RTN1 gene] (PMID 28238834)
- the compound promotes the reaction [RORA protein binds to RTN2 gene] (PMID 28238834)
- the compound promotes the reaction [RORA protein binds to RTN4 gene] (PMID 28238834)
- the compound promotes the reaction [RORA protein binds to RTN4IP1 gene] (PMID 28238834)
- the compound promotes the reaction [RORA protein binds to RTP2 gene] (PMID 28238834)
- the compound promotes the reaction [RORA protein binds to RTP3 gene] (PMID 28238834)
- the compound promotes the reaction [RORA protein binds to RTP4 gene] (PMID 28238834)
- the compound promotes the reaction [RORA protein binds to RTTN gene] (PMID 28238834)
- the compound promotes the reaction [RORA protein binds to RUFY1 gene] (PMID 28238834)
- the compound promotes the reaction [RORA protein binds to RUNDC3B gene] (PMID 28238834)
- the compound promotes the reaction [RORA protein binds to RUNX1 gene] (PMID 28238834)
- the compound promotes the reaction [RORA protein binds to RUNX1T1 gene] (PMID 28238834)
- the compound promotes the reaction [RORA protein binds to RUNX2 gene] (PMID 28238834)
- the compound promotes the reaction [RORA protein binds to RUSC1 gene] (PMID 28238834)
- the compound promotes the reaction [RORA protein binds to RUVBL2 gene] (PMID 28238834)
- the compound promotes the reaction [RORA protein binds to RXFP2 gene] (PMID 28238834)
- the compound promotes the reaction [RORA protein binds to RXFP3 gene] (PMID 28238834)
- the compound promotes the reaction [RORA protein binds to RXRB gene] (PMID 28238834)
- the compound promotes the reaction [RORA protein binds to RXRG gene] (PMID 28238834)
- the compound promotes the reaction [RORA protein binds to RYR1 gene] (PMID 28238834)
- the compound promotes the reaction [RORA protein binds to RYR2 gene] (PMID 28238834)
- the compound promotes the reaction [RORA protein binds to RYR3 gene] (PMID 28238834)
- the compound promotes the reaction [RORA protein binds to S100A10 gene] (PMID 28238834)
- the compound promotes the reaction [RORA protein binds to S100A11 gene] (PMID 28238834)
- the compound promotes the reaction [RORA protein binds to S100A12 gene] (PMID 28238834)
- the compound promotes the reaction [RORA protein binds to S100A13 gene] (PMID 28238834)
- the compound promotes the reaction [RORA protein binds to S100A1 gene] (PMID 28238834)
- the compound promotes the reaction [RORA protein binds to S100A2 gene] (PMID 28238834)
- the compound promotes the reaction [RORA protein binds to S100A5 gene] (PMID 28238834)
- the compound promotes the reaction [RORA protein binds to S100A6 gene] (PMID 28238834)
- the compound promotes the reaction [RORA protein binds to S100A7A gene] (PMID 28238834)
- the compound promotes the reaction [RORA protein binds to S100A7 gene] (PMID 28238834)
- the compound promotes the reaction [RORA protein binds to S100A8 gene] (PMID 28238834)
- the compound promotes the reaction [RORA protein binds to S100A9 gene] (PMID 28238834)
- the compound promotes the reaction [RORA protein binds to S100B gene] (PMID 28238834)
- the compound promotes the reaction [RORA protein binds to S100G gene] (PMID 28238834)
- the compound promotes the reaction [RORA protein binds to S100PBP gene] (PMID 28238834)
- the compound promotes the reaction [RORA protein binds to SAA1 gene] (PMID 28238834)
- the compound promotes the reaction [RORA protein binds to SACS gene] (PMID 28238834)
- the compound promotes the reaction [RORA protein binds to SAFB2 gene] (PMID 28238834)
- the compound promotes the reaction [RORA protein binds to SALL4 gene] (PMID 28238834)
- the compound promotes the reaction [RORA protein binds to SAMD10 gene] (PMID 28238834)
- the compound promotes the reaction [RORA protein binds to SAMD14 gene] (PMID 28238834)
- the compound promotes the reaction [RORA protein binds to SAMD1 gene] (PMID 28238834)
- the compound promotes the reaction [RORA protein binds to SAMD3 gene] (PMID 28238834)
- the compound promotes the reaction [RORA protein binds to SAMD7 gene] (PMID 28238834)
- the compound promotes the reaction [RORA protein binds to SAMD9L gene] (PMID 28238834)
- the compound promotes the reaction [RORA protein binds to SAMM50 gene] (PMID 28238834)
- the compound promotes the reaction [RORA protein binds to SAMSN1 gene] (PMID 28238834)
- the compound promotes the reaction [RORA protein binds to SAP130 gene] (PMID 28238834)
- the compound promotes the reaction [RORA protein binds to SAP30BP gene] (PMID 28238834)
- the compound promotes the reaction [RORA protein binds to SAP30L gene] (PMID 28238834)
- the compound promotes the reaction [RORA protein binds to SARM1 gene] (PMID 28238834)
- the compound promotes the reaction [RORA protein binds to SARS1 gene] (PMID 28238834)
- the compound promotes the reaction [RORA protein binds to SASH1 gene] (PMID 28238834)
- the compound promotes the reaction [RORA protein binds to SASS6 gene] (PMID 28238834)
- the compound promotes the reaction [RORA protein binds to SAT2 gene] (PMID 28238834)
- the compound promotes the reaction [RORA protein binds to SATB1 gene] (PMID 28238834)
- the compound promotes the reaction [RORA protein binds to SATB2 gene] (PMID 28238834)
- the compound promotes the reaction [RORA protein binds to SBDS gene] (PMID 28238834)
- the compound promotes the reaction [RORA protein binds to SBP1 gene] (PMID 28238834)
- the compound promotes the reaction [RORA protein binds to SBSPON gene] (PMID 28238834)
- the compound promotes the reaction [RORA protein binds to SCAF1 gene] (PMID 28238834)
- the compound promotes the reaction [RORA protein binds to SCAMP1 gene] (PMID 28238834)
- the compound promotes the reaction [RORA protein binds to SCAMP5 gene] (PMID 28238834)
- the compound promotes the reaction [RORA protein binds to SCAPER gene] (PMID 28238834)
- the compound promotes the reaction [RORA protein binds to SCARB2 gene] (PMID 28238834)
- the compound promotes the reaction [RORA protein binds to SCD gene] (PMID 28238834)
- the compound promotes the reaction [RORA protein binds to SCEL gene] (PMID 28238834)

Compound: CGP 52608 (MeSH C092451)
